# lysine/arginine/ornithine transport system substrate-binding protein
KEGG ortholog K10013
Symbol: argT

Pathways:
- ABC transporters (map02010)

Functional classification:
- KEGG Orthology (KO) > Brite Hierarchies > Protein families: signaling and cellular processes > Transporters
- Transporters > ABC transporters, prokaryotic type > Phosphate and amino acid transporters > Lysine/arginine/ornithine transporter

Genes in model organisms:
- Escherichia coli K-12 MG1655: argT

Cross-references:
- COG: COG0834
- TC: 3.A.1.3.1 3.A.1.3.29

References:
- Walshaw DL et al. Distribution of a sub-class of bacterial ABC polar amino acid transporter and identification of an N-terminal region involved in solute specificity. FEBS Lett 414:397-401 (1997) PMID:9315727
- Ren D et al. Stationary-phase quorum-sensing signals affect autoinducer-2 and gene expression in Escherichia coli. Appl Environ Microbiol 70:2038-43 (2004) doi:10.1128/AEM.70.4.2038-2043.2004
